Malonyl-CoA biosynthesis in Helicobacter pylori (strain J99 / ATCC 700824) (Campylobacter pylori J99)

Class: Lipid metabolism

Sub-pathway: malonyl-CoA from acetyl-CoA
Step 1 of 1: Acetyl-coenzyme A carboxylase carboxyl transferase subunit alpha, gene accA (jhp_0504), UniProt Q9ZLS3, EC 2.1.3.15
  N(6)-carboxybiotinyl-L-lysyl-[protein] + acetyl-CoA = N(6)-biotinyl-L-lysyl-[protein] + malonyl-CoA [RHEA:54728]
  Location: Cytoplasm
  Function: Component of the acetyl coenzyme A carboxylase (ACC) complex. First, biotin carboxylase catalyzes the carboxylation of biotin on its carrier protein (BCCP) and then the CO(2) group is transferred by the carboxyltransferase to acetyl-CoA to form malonyl-CoA.
  Evidence for the pathway: by sequence model
